MNXR156639: R 3 Hydroxy 4 acetylthiobutanoic acid exchange

Reaction: 3 Hydroxy 4 acetylthiobutanoic acid (MNXM1092433) [side 1] = 3 Hydroxy 4 acetylthiobutanoic acid (MNXM1092433) [side 2]
Mass and charge balanced. Transport between compartments.
Compounds:
- 3 Hydroxy 4 acetylthiobutanoic acid (MNXM1092433; biggM:R_3h4atba)

The same reaction in each source database:
- BiGG EX_R_3h4atba_e (R 3 Hydroxy 4 acetylthiobutanoic acid exchange): 3 Hydroxy 4 acetylthiobutanoic acid [model boundary] = 3 Hydroxy 4 acetylthiobutanoic acid [extracellular]
- BiGG RHAT40tex (R 3 Hydroxyacetylthio acid transport diffusion C40 extracellularperiplasm): 3 Hydroxy 4 acetylthiobutanoic acid [extracellular] = 3 Hydroxy 4 acetylthiobutanoic acid [periplasm]
- BiGG RHAT40tpp (R 3 Hydroxyacetylthio acid transport diffusion C40 periplasm): 3 Hydroxy 4 acetylthiobutanoic acid [cytosol] = 3 Hydroxy 4 acetylthiobutanoic acid [periplasm]
